MNXR201326: reaction in the MetaNetX namespace

Reaction: NADH (MNXM10) + a short-chain fatty acid (MNXM81996) = a short-chain fatty aldehyde (MNXM1561085) + NAD(+) (MNXM8) + H2O (WATER)
Not balanced or not checked.

The same reaction in each source database:
- Rhea 69771: a short-chain fatty aldehyde + NAD(+) + H2O = a short-chain fatty acid + NADH + 2 H(+)
